Type: synthetic organic

Targets:
- ABL proto-oncogene 1, non-receptor tyrosine kinase [ABL1] (inhibitor, inhibition; pIC50 8.3; human; PMID 12154025)
- ABL proto-oncogene 1, non-receptor tyrosine kinase [ABL1] (inhibitor, inhibition; pKd 9.2; human; PMID 22037378)

Ligand: PD-173955